Isoniazid degradation pathway (EAWAG Biocatalysis/Biodegradation Database)

Isoniazid Pathway Map
Isoniazid (isonicotinic acid hydrazide, INH) is a first-line antitubercular drug. A catalase-peroxidase (KatGII) in M. tuberculosis oxidizes INH, generating radical intermediates. These form NAD adducts that inhibit the inhA gene product, an enzyme critical for chain elongation in mycolic acid biosynthesis, which disrupts cell wall formation. Other adducts inhibit dihydrofolate reductase, which is critical for nucleotide biosynthesis (Argyrou et al., 2006). Nitric oxide is also generated and confers antimycobaterial activity as well (Timmins, 2004).
Biodegradation of isoniazid occurs in three principle branches: acetylation, hydrolysis, and deamination. Simple acetylation occurs in Pseudomonas aeruginosa, Mycobacterium smegmatis, and Mycobacterium tuberculosis (Westwood et al., 2005). Subsequent hydrolysis by amidase has been demonstrated in rabbits (Sarich et al., 1999), but not yet in microbes. Hydrazinolysis into isonicotinate and hydrazine is carried out by Pseudomonas, Bacillus sp., and Sarcina sp. Deamination occurs in Mycobacterium bovis BCG via a catalase-peroxidase (KatG1).
Both hydrazinolysis and deamination liberate isonicotinate. Hydrazine or ammonia (Kang et al., 2005) are the respective coproducts. Hydrazine can be anaerobically degraded to dinitrogen gas in anammoxosome-containing bacteria such as Candidata brocadia anammoxidans (van Niftrik et al., 2004; Jetten et al., 2001). Isonicotinate itself is hydroxylated by Mycobacterium INA1 or Achromobacter sp. to form citrazinate (Schrader et al., 1998). Several branches may then occur. Sarcina sp. carries out a hydrolysis pathway going to aconitamide, whereby deamination leads into common intermediary metabolism (RC Gupta and OP Shukla (1979) J. Biosci. (India), 1: 223-234.). Alternatively, succinic acid semialdehyde can form via ring cleavage of citrazinate by Achromobacter D (Kaiser et al., 1996). Another branch by the same species, as well as Achromobacter 4C1, cleaves the citrazinate ring into maleamate. Pseudomonas and Arthrobacter oxydans indirectly form maleamate from citrazinate via hydroxylation to trihydroxyisonicotinate, decarboxylation to 2,3,6-trihydroxypyridine, and finally ring cleavage (Kaiser et al., 1996). Bacillus brevis can grow on isonicotinate, but not 2-hydroxyisonicotinate or citrazinate. A pathway branch is proposed involving partial reduction of the isonicotinate ring leading to succinate semialdehyde (R.P. Singh and OP Shukla (1964) J. Ferment. Tech. (India), 64(2): 109-117.).
Peroxidation occurs via the catalase-peroxidase enzymes found in Mycobacterium sp. (Pierattelli et al., 2004). The radical intermediates can form at least six different NAD and NADP adducts that are not depicted in this pathway, or may stabilize into isonicotinamide or isonicotinate (Argyrou et al., 2006). There is some uncertainty regarding the catalase peroxidase enzymes, KatGI and KatGII; it is not currently agreed whether they are two subunits of one enzyme, or two separate enzymes (Menendez et al., 1997). The position of the KatG genes on the bacterial genome makes them amenable to mutation, resulting in various structure homologies. This also contributes to isoniazid resistance.
Organisms known to start this pathway: Bacillus brevis; Bacillus spp.; Mycobacterium bovis BCG 1173P2; Mycobacterium fortuitum; Mycobacterium smegmatis; Mycobacterium tuberculosis; Mycobacterium tuberculosis H37Rv; Pseudomonas aeruginosa; Pseudomonas aeruginosa PA012; Sarcina sp..

Reactions in order from the starting compound:
1. Acetyl-CoA (CC(=O)SCCNC(=O)CCNC(=O)C(O)C(C)(C)COP(O)(=O)OP(O)(=O)OCC1OC(C(O)C1OP(O)(O)=O)n1cnc2c(N)ncnc12) + Isoniazid (NNC(=O)c1ccncc1) => N-Acetylisoniazid (CC(=O)NNC(=O)c1ccncc1) + CoASH; catalysed by arylamine N-acetyltransferase (EC 2.3.1.5); reference: Westwood IM, Holton SJ, Rodrigues-Lima F, Dupret JM, Bhakta S, Noble ME, Sim E. Biochem J (2005) 385(Pt 2): 605-12.
2. Isoniazid (NNC(=O)c1ccncc1) + 2H+ + 2e- => Isonicotinamide (NC(=O)c1ccncc1) + NH3; catalysed by catalase-peroxidase (EC 1.11.1.6); reference: Kang SK, Lee JH, Lee YC, Kim CH. Biochim Biophys Acta (2006) 1760(5): 724-9.
3. Isoniazid (NNC(=O)c1ccncc1) + H2O2 + H+ => Pyridine-4-carboxaldehyde (O=Cc1ccncc1) + 2H2O + N2; catalysed by catalase-peroxidase (EC 1.11.1.6); via [4-Diazenylcarbonyl-pyridine]; reference: Pierattelli R, Banci L, Eady NA, Bodiguel J, Jones JN, Moody PC, Raven EL, Jamart-Gregoire B, Brown KA. J Biol Chem (2004) 279(37): 39000-9.
4. Isoniazid (NNC(=O)c1ccncc1) + H2O => Isonicotinate ([O-]C(=O)c1ccncc1) + Hydrazine; catalysed by isonicotinic acid hydrazide hydrolase (EC 3.5.1.-); rule bt0067: Lactam to Aminecarboxylate; reference: Gupta RC, Shukla OP. Indian J Exp Biol (1978) 16(10): 1047-51.
5. Isonicotinamide (NC(=O)c1ccncc1) + H2O => Isonicotinate ([O-]C(=O)c1ccncc1) + NH3; catalysed by amidase (EC 3.5.1.4); rule bt0027: primary Amide to Carboxylate; reference: Kang SK, Lee JH, Lee YC, Kim CH. Biochim Biophys Acta (2006) 1760(5): 724-9.
6. Isonicotinate ([O-]C(=O)c1ccncc1) + acceptor + H2O => 2-Hydroxyisonicotinate (Oc1cc(ccn1)C([O-])=O) + reduced acceptor; catalysed by isonicotinate dehydrogenase (EC 1.17.-.-); rule bt0012: substituted Pyridine to Add m-OH; reference: Kretzer A, Frunzke K, Andreesen JR. J Gen Microbiol (1993) 139(11): 2763-72.
7. 2-Hydroxyisonicotinate (Oc1cc(ccn1)C([O-])=O) + acceptor + H2O => Citrazinate (Oc1cc(cc(O)n1)C([O-])=O) + reduced acceptor; catalysed by 2-hydroxyisonicotinate dehydrogenase (EC 1.17.-.-); rule bt0012: substituted Pyridine to Add m-OH; reference: Schrader T, Hillebrand C, Andreesen JR. FEMS Microbiol Lett (1998) 164(2): 311-6.
8. Citrazinate (Oc1cc(cc(O)n1)C([O-])=O) + H2O => 2,3,6-Trihydroxyisonicotinate (Oc1cc(C([O-])=O)c(O)c(O)n1) + 2H+ + 2e-; catalysed by citrazinate dehydrogenase (EC 1.17.-.-); rule bt0372: 2,6-Dihydroxypyridine derivative to 2,3,6-Trihydroxypyridine derivative; reference: Gupta, R.C. & Shukla, O.P. (1979). Microbial transformation of isonicotinic acid hydrazide and isonicotinic acid by Sarcina sp. Journal of Biosciences, 1(2), 223-234.
9. Citrazinate (Oc1cc(cc(O)n1)C([O-])=O) => Maleamate (NC(=O)\C=C/C([O-])=O); catalysed by no enzyme named; reference: Kaiser JP, Feng Y, Bollag JM. Microbiol Rev (1996) 60(3): 483-98.
10. Citrazinate (Oc1cc(cc(O)n1)C([O-])=O) + H2O => cis-Aconitamide (NC(=O)\C=C(\CC([O-])=O)C([O-])=O); catalysed by citrazinate hydrolase (EC 3.5.2.-); reference: Gupta, R.C. & Shukla, O.P. (1979). Microbial transformation of isonicotinic acid hydrazide and isonicotinic acid by Sarcina sp. Journal of Biosciences, 1(2), 223-234.
11. Citrazinate (Oc1cc(cc(O)n1)C([O-])=O) => Succinic semialdehyde ([O-]C(=O)CCC=O); catalysed by no enzyme named; reference: Kaiser JP, Feng Y, Bollag JM. Microbiol Rev (1996) 60(3): 483-98.
12. 2,3,6-Trihydroxyisonicotinate (Oc1cc(C([O-])=O)c(O)c(O)n1) => 2,3,6-Trihydroxypyridine (Oc1ccc(O)c(O)n1) + CO2; catalysed by 2,3,6-trihydroxyisonicotinate decarboxylase (EC 4.1.1.-); rule bt0051: 2- or 3- substituted Carboxylate to RH + CO2; reference: Gupta, R.C. & Shukla, O.P. (1979). Microbial transformation of isonicotinic acid hydrazide and isonicotinic acid by Sarcina sp. Journal of Biosciences, 1(2), 223-234.
13. cis-Aconitamide (NC(=O)\C=C(\CC([O-])=O)C([O-])=O) + H2O => cis-Aconitate ([O-]C(=O)C\C(=C\C([O-])=O)C([O-])=O) + NH3; catalysed by cis-aconitamide amidase (EC 3.5.1.-); rule bt0027: primary Amide to Carboxylate; reference: Gupta, R.C. & Shukla, O.P. (1979). Microbial transformation of isonicotinic acid hydrazide and isonicotinic acid by Sarcina sp. Journal of Biosciences, 1(2), 223-234.
14. 2,3,6-Trihydroxypyridine (Oc1ccc(O)c(O)n1) + O2 + H+ => Maleamate (NC(=O)\C=C/C([O-])=O) + 2H+ + CO2; catalysed by no enzyme named; via [(2Z,4E)-4-(carboxylatoimino)-4-hydroxybut-2-enoate]; rule bt0254: vic-Dihydroxypyridine to intradiol ring cleavage; rule bt0280: N-carboxylate Amide to Amide + CO2; reference: Gherna RL, Richardson SH, Rittenberg SC. J Biol Chem (1965) 240(9): 3669-74.
Shares reactions with the pathways: Nicotine.

Text map:
           Isoniazid                            Isoniazid                         Isoniazid                       Isoniazid
     Pseudomonas aeruginosa            Pseudomonas aeruginosa PA012     Mycobacterium bovis BCG 1173P2   Mycobacterium tuberculosis H37Rv
    Mycobacterium smegmatis                    Bacillus spp.                Mycobacterium fortuitum        Mycobacterium fortuitum
   Mycobacterium tuberculosis                   Sarcina sp.                           |                               |
               |                                    |                                 | catalase                      | catalase
               |                                    |                                 | peroxidase                    v peroxidase
               |                                    |                                 |                               |
               |                                    | isonicotinic                    v                               v
               | arylamine                          | acid hydrazide           Isonicotinamide                   Pyridine-4-
               | N-acetyltransferase                | hydrolase                       |                         carboxaldehyde
               |                                    |                                 | acylamide
               |                                    |                                 | amidohydrolase
               |                                    |                                 |
               |                                    +---------------------------------+
               |                                    |
               |                                    |
               |                                    |
               |                                    |           Bacillus
               v                                    v            brevis
       N-Acetylisoniazid                      Isonicotinate ----------------->  1,4-Dihydro- -----------------> gamma-N-Formyl
                                                    |         isonicotinate    isonicotinate    1,4-dihydro-      aminovinyl-
                                                    |           reductase                      isonicotinate     acetaldehyde
                                                    |                                         2,3-dioxygenase         |
                                                    |                                                                 |
                                                    | isonicotinate                                                   | gamma-N-formyl-
                                                    | dehydrogenase                                                   | aminovinyl-
                                                    |                                                                 | acetaldehyde
                                                    |                                                                 | dehydrogenase
                                                    |                                                                 |
                                                    v                                                                 v
                                         2-Hydroxyisonicotinate                                                 gamma-N-Formyl-
                                                    |                                                             aminovinyl-
                                                    |                                                              acetate
                                                    |                                                                 |
                                                    |                                                                 |
                                                    | 2-hydroxy-                                                      | gamma-N-formyl-
                                                    | isonicotinate                                                   | aminovinyl-
                                                    | dehydrogenase                                                   | acetate
                                                    |                                                                 | hydrolase
                                                    |                                                                 |
                               citrazinate          |                                                                 |
                              dehydrogenase         v                       A                                         v
       2,3,6-Trihydroxy-   <-----------------  Citrazinate ----------------->---------------+--------<---------  gamma-Amino-
         isonicotinate                              |   \                                   |   gamma-amino      vinylacetate
               |                                    |    \____________                      |   vinylacetate
               |                                    |                 \                     |  oxidoreductase
               | 2,3,6-trihydroxy-                  |                 |                     |
               | isonicotinate                      v B               | citrazinate         |
               | decarboxylase                      |                 | hydrolase           |
               |                                    |                 |                     |
               |                                    |                 |                     |
               v                      C             v                 v                     v
    2,3,6-Trihydroxypyridine  -------->-------> Maleamate      cis-Aconitamide           Succinic
               |                                    |                 |                semialdehyde
               |                                    |                 |                     |
               |                                    |                 |                     |
               |                                    |                 | cis-aconitamide     |
               |                                    |                 | amidase             |
               |                                    |                 |                     |
               |                                    |                 |                     |
               v                                    v                 v                     v
             to the                           Intermediary      cis-Aconitate          Intermediary
            Nicotine                           Metabolism             |                 Metabolism
            Pathway                              (KEGG)               |                   (KEGG)
                                                                      |
                                                                      |
                                                                      v
                                                                 Intermediary
                                                                  Metabolism
                                                                    (KEGG)